Caption: Sulfate assimilation pathway in M. tuberculosis. The majority of sulfate reducing bacteria use APS as their source of sulfite. In this reaction, APS is reduced to sulfite and adenosine-5′-monophosphate (AMP) by APS reductase. Sulfite, in turn, is reduced by later enzymes in this metabolic pathway, forming first sulfide before incorporation into cysteine and, ultimately, to methionine and other essential reduced sulfur-containing biomolecules.
Paper: Identification of Critical Ligand Binding Determinants in Mycobacterium tuberculosis Adenosine-5′-Phosphosulfate Reductase. Jiyoung A. Hong, et al. J Med Chem. ;52(17):5485-5495. PMC2749248, F1
Pathway figure: Sulfate assimilation pathway in M
